GLP-1
Rostock disease maps (immune cells, liver, lysosome). Organism: Homo sapiens.

Steps:
- glp-1r agonists (exenatide:liraglutide:lixisenatide:albiglutide:dulaglutide:langlenatide) {family} activates GLP1R [beta-cell] (PMID 34934197)
- INS mRNA [nucleus] => INS [beta-cell] (translation; catalysed by GLP1R [beta-cell], cerb induced gene expression [beta-cell]; PMID 34934197)
- GLP1R [beta-cell] activates ADCY [beta-cell] (PMID 34934197)
- GLP1R [beta-cell] activates beta cell proliferation & antiapoptosis (in mice) [beta-cell] (PMID 34934197)
- INS gene [nucleus] => INS mRNA [nucleus] (transcription; catalysed by GLP1R [beta-cell], cerb induced gene expression [beta-cell]; PMID 34934197)
- INS [beta-cell] => INS (transport; stimulated by GLP1R [beta-cell]; PMID 34934197)
- atp [beta-cell] => camp [beta-cell] (catalysed by ADCY [beta-cell]; PMID 34934197)
- camp [beta-cell] or PKA [beta-cell] triggers RAPGEF4 [beta-cell] (PMID 34934197)
- TXNIP mRNA [nucleus] => TXNIP [beta-cell] (translation; inhibited by RAPGEF4 [beta-cell]; PMID 34934197)
- TXNIP gene [nucleus] => TXNIP mRNA [nucleus] (transcription; inhibited by RAPGEF4 [beta-cell]; PMID 34934197)
- RAPGEF4 [beta-cell] may activate energy expenditure [CNS] (PMID 34934197)
- RAPGEF4 [beta-cell] may stimulate leptin sensitivity [CNS] (PMID 34934197)
- RAPGEF4 [beta-cell] may stimulate glucose homeostasis [CNS] (PMID 34934197)
- RAPGEF4 [beta-cell] activates RAP1GAP [beta-cell] (PMID 34934197)
- TXNIP [beta-cell] modulates TXN [beta-cell] (PMID 34934197)
- TXN [beta-cell] activates ros buffering [beta-cell] (PMID 34934197)
- TXN [beta-cell] inhibits cytotoxicity [beta-cell] (PMID 34934197)
- RAP1GAP [beta-cell] activates PLCE [beta-cell] (PMID 34934197)
- pip2 [beta-cell] + h2o [beta-cell] => dag [beta-cell] + ip3 [beta-cell] (dissociation; catalysed by PLCE [beta-cell]; PMID 34934197)
- fatty acid amide activates GPR119 [l-cell] (PMID 34934197)
- GPR119 [l-cell] activates camp [l-cell] (PMID 34934197)
- GLP1 (7-36) [l-cell] => GLP1 (transport; requires ca2+ [l-cell]; catalysed by camp [l-cell]; PMID 34934197)
- GLP1 => GLP1R [vagal sensory neurons] (PMID 34934197)
- GLP1 => GLP1 (9-36) (catalysed by DPP4; PMID 34934197)
- GLP1 activates GLP1R [beta-cell] (PMID 34934197)
- GLP1R [vagal sensory neurons] activates glucose sensor [vagal sensory neurons] (PMID 34934197)
- glucose sensor [vagal sensory neurons] => neuron [parasympathic neuron] (PMID 34934197)
- neuron [parasympathic neuron] activates PACAP (PMID 34934197)
- neuron [parasympathic neuron] activates ach (PMID 34934197)
- PACAP activates camp [l-cell] (PMID 34934197)
- ach activates efferent vagal reflexes (PMID 34934197)
- ach activates muscarinic cholinergic receptor (CHRM2:CHRM5:CHRM1:CHRM3:CHRM4) {family} [l-cell] (PMID 34934197)
- ca2+ [Ca2+ store] => ca2+ [l-cell] (transport; requires GPR40 [l-cell]; stimulated by muscarinic cholinergic receptor (CHRM2:CHRM5:CHRM1:CHRM3:CHRM4) {family} [l-cell]; PMID 34934197)
- ca2+ => ca2+ [l-cell] (transport; catalysed by Ca2+ [l-cell], muscarinic cholinergic receptor (CHRM2:CHRM5:CHRM1:CHRM3:CHRM4) {family} [l-cell]; PMID 34934197)
- fatty acid activates GPR40 [l-cell] (PMID 34934197)
- monoacylglycerol activates GPR119 [l-cell] (PMID 34934197)
- glucose => glucose [l-cell] (transport; PMID 34934197)
- glucose [l-cell] may activate Ca2+ [l-cell] (PMID 34934197)
- GCG gene [nucleus] => GCG mRNA [nucleus] (transcription; PMID 34934197)
- GCG mRNA [nucleus] => GCG [l-cell] (translation; PMID 34934197)
- GCG [l-cell] => GLP1 (1-37) [l-cell] (catalysed by proprotein convertase (PCSK1:PCSK2) {family} [l-cell]; PMID 34934197)
- GLP1 (1-37) [l-cell] => GLP1 (7-37) [l-cell] + GLP1 (7-36) [l-cell] (catalysed by Endopeptidase [l-cell]; PMID 34934197)
- GLP1 (7-37) [l-cell] => GLP1 (7-36) [l-cell] (catalysed by amidating enzyme [l-cell]; PMID 34934197)
- glp-1r binding ligands (glucagon:GIP:VIP:sekretin:PACAP) {family} activates GLP1R [beta-cell] (PMID 34934197)
- IRS2 gene [nucleus] => IRS2 mRNA [nucleus] (transcription; catalysed by cerb induced gene expression [beta-cell]; PMID 34934197)
- IRS2 mRNA [nucleus] => IRS2 [beta-cell] (translation; catalysed by cerb induced gene expression [beta-cell]; PMID 34934197)
- CREB {phosphorylated at rs1} [beta-cell] => cerb induced gene expression [beta-cell] (stimulated by p300 [beta-cell], crtc [beta-cell], cbp [beta-cell]; PMID 34934197)
- dpp-iv inhibitors (Vildagliptin:Sitagliptin:saxagliptin:linagliptin:alogliptin) {family} inhibits DPP4 (PMID 34934197)
- PDX1 [beta-cell] => PDX1 [nucleus] (transport; catalysed by PKA [beta-cell]; PMID 34934197)
- PKA [beta-cell] may activate CCND1 [beta-cell] (PMID 34934197)
- CTNNB1 [beta-cell] => CTNNB1 {phosphorylated at rs1} [beta-cell] (possibly catalysed by PKA [beta-cell]; PMID 34934197)
- CREB [beta-cell] => CREB {phosphorylated at rs1} [beta-cell] (catalysed by PKA [beta-cell]; PMID 34934197)
- SNAPIN [beta-cell] => SNAPIN {phosphorylated at rs1} [beta-cell] (catalysed by PKA [beta-cell]; PMID 34934197)
- CCND1 [beta-cell] may activate beta cell proliferation & antiapoptosis (in mice) [beta-cell] (PMID 34934197)
- SNAPIN {phosphorylated at rs1} [beta-cell] activates SNAP25 (PMID 34934197)
- CTNNB1 [beta-cell] activates beta-cell-camp-pka signaling branch [beta-cell] (PMID 34934197)
- GLP1 (28–36) [beta-cell] activates mitochondrial function [beta-cell] (PMID 34934197)
- GLP1 (28–36) [beta-cell] may activate camp production [beta-cell] (PMID 34934197)
- GLP1 (28–36) [beta-cell] may activate noncanonical wnt signal pathway [beta-cell] (PMID 34934197)
- GLP1 (28–36) [beta-cell] may activate beta-cell-camp-pka signaling branch [beta-cell] (PMID 34934197)
- mitochondrial function [beta-cell] inhibits beta-cell glucotoxicity [beta-cell] (PMID 34934197)
- INS [insulin secretory granules] => INS (transport; catalysed by ca2+ [beta-cell] and snare-complex (SNAP25) [beta-cell]; PMID 34934197)
- TCF7L2 [beta-cell] activates noncanonical wnt signal pathway [beta-cell] (PMID 34934197)
- TCF7L2 [beta-cell] activates gene expression [beta-cell] (PMID 34934197)

Genes: PCSK1, SNAP25, CHRM2, CHRM5, CHRM1, PCSK2, CHRM3, CHRM4, GLP1R, GCG, FFAR1, GPR119, DPP4, INS, SNAPIN, RAP1GAP, CREB1, CTNNB1, CCND1, PDX1, TXN, TXNIP, RAPGEF4, IRS2, TCF7L2

Small molecules and drugs: Vildagliptin, Sitagliptin, saxagliptin, linagliptin, alogliptin, exenatide, liraglutide, lixisenatide, albiglutide, dulaglutide, langlenatide, glucagon, GIP, VIP, sekretin, PACAP, camp, ca2+, glucose, fatty acid, fatty acid amide, monoacylglycerol, atp, pip2, dag, ip3, h2o, p300, cbp, crtc, ach

Outcomes and processes: cytotoxicity, ros buffering, beta cell proliferation & antiapoptosis (in mice), cerb induced gene expression, camp production, beta-cell-camp-pka signaling branch, mitochondrial function, noncanonical wnt signal pathway, gene expression, beta-cell glucotoxicity, glucose sensor, neuron, efferent vagal reflexes, energy expenditure, glucose homeostasis, leptin sensitivity